Organism: Homo sapiens
Source: UniProt family, subfamily

Members (5):
1. SLC35E1, SLC35E2A, SLC35E2B, SLC35E3, SLC35E4

Category: SLC35E